MNXR174558: Mg2+-ATPase

Reaction: H(+) (MNXM1) [side 1] + 1-octadecanoyl-2-(9Z,12Z-octadecadienoyl)-sn-glycero-3-phosphate (MNXM32532) [side 2] + ADP (MNXM40333) [side 1] + phosphate (MNXM9) [side 1] = 1-octadecanoyl-2-(9Z,12Z-octadecadienoyl)-sn-glycero-3-phosphate (MNXM32532) [side 1] + ATP (MNXM3) [side 1] + H2O (WATER) [side 1]
Mass and charge balanced. Transport between compartments.
EC numbers: 3.6.3.1 (Transferred entry: 7.6.2.1)

The same reaction in each source database:
- ModelSEED rxn18231 (Mg2+-ATPase; 3.6.3.1-RXN.ce.metaexp.CPD-8267_CPD-8267; ATP phosphohydrolase (phospholipid-flipping); aminophospholipid-transporting ATPase; flippase; phospholipid-translocating ATPase): H2O [inside] + ATP [inside] + 1-18:0-2-18:2-phosphatidate [inside] = ADP [inside] + Phosphate [inside] + H+ [inside] + 1-18:0-2-18:2-phosphatidate [outside]
